# Pfn2 (profilin 2)

Organism: Mus musculus
Source: PhosphoSitePlus regulatory sites

Modified sites with a known effect (1):
- S138 phosphorylation: MAKYLRDsGF_____ | domain Profilin | process: neural plasticity; cytoskeletal reorganization | PMID 36875774

Protein type: Actin-binding; Motility/polarity/chemotaxis
UniProt: Q9JJV2
